Ubox5 (MGI:MGI:2154658)
Organism: Mus musculus
Type: Gene Ontology causal activity model

Annotated activities:
- Ubox5 acts causally upstream of or within protein polyubiquitination [direct assay: PMID 11435423]
- Ubox5 has ubiquitin protein ligase activity [direct assay: PMID 11435423]
- Ubox5 has ubiquitin-ubiquitin ligase activity [direct assay: PMID 11435423]
Other statements:
- Ubox5 (located in nucleus) [direct assay: PMID 11435423]